Published model iPP668: Fructose and mannose metabolism
Organism: an organism that the file does not name
6 reactions.
The model file names no subsystems; reactions are grouped by the subsystem or pathway that their identifiers have in BiGG, VMH, KEGG or MetaCyc, so a group may be only a fragment of its pathway.

1. D Fructose 1 phosphate D glyceraldehyde 3 phosphate lyase, EC 4.1.2.13
   f1p ⇌ dhap + glyald  (cytoplasm)

2. Mannose 1 phosphate guanylyltransferase, EC 2.7.7.13
   gtp + h + man1p → gdpmann + ppi  (cytoplasm)

3. D sorbitol reductase, EC 1.1.1.19, 1.1.1.2, 1.1.1.21
   glc-D + h + nadph → nadp + sbt-D  (cytoplasm)

4. D sorbitol dehydrogenase  D fructose producing, EC 1.1.1.14, 1.1.1.15
   nad + sbt-D → fru + h + nadh  (cytoplasm)

5. Fructose 2 6 bisphosphate 2 phosphatase, EC 3.1.3.46
   f26bp + h2o → f6p + pi  (cytoplasm)

6. 6 phosphofructo 2 kinase, EC 2.7.1.105
   atp + f6p → adp + f26bp + h  (cytoplasm)